Lipoprotein biosynthesis (N-acyl transfer) in Salmonella typhimurium (strain LT2 / SGSC1412 / ATCC 700720)

Class: Protein modification

Member: Apolipoprotein N-acyltransferase, gene lnt (STM0666), UniProt O87576, EC 2.3.1.269
  N-terminal S-1,2-diacyl-sn-glyceryl-L-cysteinyl-[lipoprotein] + a glycerophospholipid = N-acyl-S-1,2-diacyl-sn-glyceryl-L-cysteinyl-[lipoprotein] + a 2-acyl-sn-glycero-3-phospholipid + H(+) [RHEA:48228]
  Location: Cell inner membrane; Multi-pass membrane protein
  Function: Catalyzes the phospholipid dependent N-acylation of the N-terminal cysteine of apolipoprotein, the last step in lipoprotein maturation.
  Evidence for the pathway: by sequence model
